SalP, Cytochrome P450 (MITE MITE0000533; uniprot UPI000B1CBA07, genpept QRV29427.1)

Cofactors: Heme, Fe
Biaryl C–N cross-link between Y-W on the YPW motif

Reaction 1: biaryl bond formation. SalP catalyzes a C–N cross-link between the phenyl ring of tyrosine and the indole ring of tryptophan
  CC[C@H](C)[C@H](NC(=O)[C@H](Cc1c[nH]c2ccccc12)NC(=O)[C@@H]1CCCN1C(=O)[C@H](Cc1ccc(O)cc1)NC(=O)[C@H](C)NC(=O)CNC(=O)[C@H](C)NC(=O)[C@H](C)NC(=O)CNC(=O)[C@H](CCCCN)NC(=O)[C@@H](NC(=O)[C@@H](NC(=O)[C@H](Cc1ccccc1)NC(=O)CNC(=O)[C@H](CC(C)C)NC(=O)[C@H](CCCCN)NC(=O)[C@H](CO)NC(=O)[C@H](C)NC(=O)[C@H](C)NC(=O)[C@H](CCCCN)NC(=O)[C@H](Cc1ccc(O)cc1)NC(=O)[C@H](CC(C)C)NC(=O)[C@H](CCSC)NC(=O)[C@H](CCCNC(=N)N)NC(=O)[C@H](CCCCN)NC(=O)[C@H](C)NC(=O)[C@@H](N)CCSC)[C@@H](C)O)[C@@H](C)O)C(=O)N1CCC[C@H]1C(=O)O => CC[C@H](C)[C@H](NC(=O)[C@H]1Cc2cn(c3ccccc23)-c2cc(ccc2O)C[C@H](NC(=O)[C@H](C)NC(=O)CNC(=O)[C@H](C)NC(=O)[C@H](C)NC(=O)CNC(=O)[C@H](CCCCN)NC(=O)[C@@H](NC(=O)[C@@H](NC(=O)[C@H](Cc2ccccc2)NC(=O)CNC(=O)[C@H](CC(C)C)NC(=O)[C@H](CCCCN)NC(=O)[C@H](CO)NC(=O)[C@H](C)NC(=O)[C@H](C)NC(=O)[C@H](CCCCN)NC(=O)[C@H](Cc2ccc(O)cc2)NC(=O)[C@H](CC(C)C)NC(=O)[C@H](CCSC)NC(=O)[C@H](CCCNC(=N)N)NC(=O)[C@H](CCCCN)NC(=O)[C@H](C)NC(=O)[C@@H](N)CCSC)[C@@H](C)O)[C@@H](C)O)C(=O)N2CCC[C@H]2C(=O)N1)C(=O)N1CCC[C@H]1C(=O)O (SalP catalyzes a C–N cross-link between Tyr-Trp on the precursor peptide SalA, before the release of mature crosslinked peptide YPWIP) [intermediate]
  reaction SMARTS: [#6:1]-[#6:2]-[#6@@:3](-[#6@@:5](/[#6:204](-[#7:206]1-[#6@:210](/[#6:211](-[#8:213])=[#8:212])-[#6:209]-[#6:208]-[#6:207]-1)=[#8:205])-[#7:6]-[#6:7](/[#6@@:9](-[#7:20]-[#6:21](\[#6@:23]1-[#7:27](-[#6:28](\[#6@@:30](-[#7:39]-[#6:40](-[#6@@:42](-[#7:44]-[#6:45](-[#6:47]-[#7:48]-[#6:49](-[#6@@:51](-[#7:53]-[#6:54](-[#6@@:56](-[#7:58]-[#6:59](-[#6:61]-[#7:62]-[#6:63](/[#6@@:65](-[#7:71]-[#6:72](\[#6@:74](-[#6@:201](-[#8:203])/[#6:202])-[#7:75]-[#6:76](/[#6@:78](-[#6@:198](-[#8:200])\[#6:199])-[#7:79]-[#6:80](/[#6@@:82](-[#7:90]-[#6:91](-[#6:93]-[#7:94]-[#6:95](\[#6@@:97](-[#7:102]-[#6:103](\[#6@@:105](-[#7:111]-[#6:112](/[#6@@:114](-[#7:117]-[#6:118](-[#6@@:120](-[#7:122]-[#6:123](-[#6@@:125](-[#7:127]-[#6:128](\[#6@@:130](-[#7:136]-[#6:137](/[#6@@:139](-[#7:148]-[#6:149](\[#6@@:151](-[#7:156]-[#6:157](/[#6@@:159](-[#7:164]-[#6:165](\[#6@@:167](-[#7:175]-[#6:176](/[#6@@:178](-[#7:184]-[#6:185](-[#6@@:187](-[#7:189]-[#6:190](-[#6@:192](-[#6:194]-[#6:195]-[#16:196]-[#6:197])\[#7:193])=[#8:191])\[#6:188])=[#8:186])-[#6:179]-[#6:180]-[#6:181]-[#6:182]-[#7:183])=[#8:177])-[#6:168]-[#6:169]-[#6:170]-[#7:171]-[#6:172](-[#7:174])=[#7:173])=[#8:166])-[#6:160]-[#6:161]-[#16:162]-[#6:163])=[#8:158])-[#6:152]-[#6:153](-[#6:155])-[#6:154])=[#8:150])-[#6:140]-[#6:141]2:[#6:147]:[#6:146]:[#6:144](-[#8:145]):[#6:143]:[#6:142]:2)=[#8:138])-[#6:131]-[#6:132]-[#6:133]-[#6:134]-[#7:135])=[#8:129])/[#6:126])=[#8:124])\[#6:121])=[#8:119])-[#6:115]-[#8:116])=[#8:113])-[#6:106]-[#6:107]-[#6:108]-[#6:109]-[#7:110])=[#8:104])-[#6:98]-[#6:99](-[#6:101])-[#6:100])=[#8:96])=[#8:92])-[#6:83]-[#6:84]2:[#6:89]:[#6:88]:[#6:87]:[#6:86]:[#6:85]:2)=[#8:81])=[#8:77])=[#8:73])-[#6:66]-[#6:67]-[#6:68]-[#6:69]-[#7:70])=[#8:64])=[#8:60])/[#6:57])=[#8:55])\[#6:52])=[#8:50])=[#8:46])\[#6:43])=[#8:41])-[#6:31]-[#6:32]2:[#6:38]:[#6:37]:[#6:35](-[#8:36]):[#6:34]:[#6:33]:2)=[#8:29])-[#6:26]-[#6:25]-[#6:24]-1)=[#8:22])-[#6:10]-[#6:11]1:[#6:19]2:[#6:14](:[#6:15]:[#6:16]:[#6:17]:[#6:18]:2):[#7:13]:[#6:12]:1)=[#8:8])/[#6:4]>>[#6:1]-[#6:2]-[#6@@:3](-[#6@@:5](/[#6:204](-[#7:206]1-[#6@:210](/[#6:211](-[#8:213])=[#8:212])-[#6:209]-[#6:208]-[#6:207]-1)=[#8:205])-[#7:6]-[#6:7](/[#6@:9]1-[#7:20]-[#6:21](\[#6@:23]2-[#7:27](-[#6:28](\[#6@@:30](-[#7:39]-[#6:40](-[#6@@:42](-[#7:44]-[#6:45](-[#6:47]-[#7:48]-[#6:49](-[#6@@:51](-[#7:53]-[#6:54](-[#6@@:56](-[#7:58]-[#6:59](-[#6:61]-[#7:62]-[#6:63](/[#6@@:65](-[#7:71]-[#6:72](\[#6@:74](-[#6@:201](-[#8:203])/[#6:202])-[#7:75]-[#6:76](/[#6@:78](-[#6@:198](-[#8:200])\[#6:199])-[#7:79]-[#6:80](/[#6@@:82](-[#7:90]-[#6:91](-[#6:93]-[#7:94]-[#6:95](\[#6@@:97](-[#7:102]-[#6:103](\[#6@@:105](-[#7:111]-[#6:112](/[#6@@:114](-[#7:117]-[#6:118](-[#6@@:120](-[#7:122]-[#6:123](-[#6@@:125](-[#7:127]-[#6:128](\[#6@@:130](-[#7:136]-[#6:137](/[#6@@:139](-[#7:148]-[#6:149](\[#6@@:151](-[#7:156]-[#6:157](/[#6@@:159](-[#7:164]-[#6:165](\[#6@@:167](-[#7:175]-[#6:176](/[#6@@:178](-[#7:184]-[#6:185](-[#6@@:187](-[#7:189]-[#6:190](-[#6@:192](-[#6:194]-[#6:195]-[#16:196]-[#6:197])\[#7:193])=[#8:191])\[#6:188])=[#8:186])-[#6:179]-[#6:180]-[#6:181]-[#6:182]-[#7:183])=[#8:177])-[#6:168]-[#6:169]-[#6:170]-[#7:171]-[#6:172](-[#7:174])=[#7:173])=[#8:166])-[#6:160]-[#6:161]-[#16:162]-[#6:163])=[#8:158])-[#6:152]-[#6:153](-[#6:154])-[#6:155])=[#8:150])-[#6:140]-[#6:141]3:[#6:142]:[#6:143]:[#6:144](-[#8:145]):[#6:146]:[#6:147]:3)=[#8:138])-[#6:131]-[#6:132]-[#6:133]-[#6:134]-[#7:135])=[#8:129])/[#6:126])=[#8:124])\[#6:121])=[#8:119])-[#6:115]-[#8:116])=[#8:113])-[#6:106]-[#6:107]-[#6:108]-[#6:109]-[#7:110])=[#8:104])-[#6:98]-[#6:99](-[#6:101])-[#6:100])=[#8:96])=[#8:92])-[#6:83]-[#6:84]3:[#6:85]:[#6:86]:[#6:87]:[#6:88]:[#6:89]:3)=[#8:81])=[#8:77])=[#8:73])-[#6:66]-[#6:67]-[#6:68]-[#6:69]-[#7:70])=[#8:64])=[#8:60])/[#6:57])=[#8:55])\[#6:52])=[#8:50])=[#8:46])\[#6:43])=[#8:41])-[#6:31]-[#6:32]3:[#6:38]:[#6:37](-[#7:13]4:[#6:12]:[#6:11](:[#6:19]5:[#6:14]:4:[#6:15]:[#6:16]:[#6:17]:[#6:18]:5)-[#6:10]-1):[#6:35](-[#8:36]):[#6:34]:[#6:33]:3)=[#8:29])-[#6:26]-[#6:25]-[#6:24]-2)=[#8:22])=[#8:8])/[#6:4]
  evidence: Heterologous expression, In vitro assay; doi:10.1021/jacs.3c07416

References: doi:10.1021/jacs.3c07416